# L-aspartate:NAD+ oxidoreductase (deaminating)
KEGG reaction R07410

[Equation]
L-Aspartate + NAD+ <=> Iminoaspartate + NADH + H+

[Compounds]
* NAD+ (C00003, C21H28N7O14P2)
* NADH (C00004, C21H29N7O14P2)
* L-Aspartate (C00049, C4H7NO4)
* H+ (C00080, H)
* Iminoaspartate (C05840, C4H5NO4)

[Substrate-product pairs]
* NAD+ / NADH (RC00001)
* L-Aspartate / Iminoaspartate (RC02566)

[Pathways]
* Glyoxylate and dicarboxylate metabolism (map00630)
* Nicotinate and nicotinamide metabolism (map00760)
* Metabolic pathways (map01100)
* Biosynthesis of cofactors (map01240)

[Modules]
* NAD biosynthesis, aspartate => quinolinate => NAD (M00115)

[Enzymes]
* aspartate dehydrogenase (EC 1.4.1.21)
* iminosuccinate reductase (EC 1.4.1.29)
* (EC 1.4.1.-)

[Orthologs]
* aspartate dehydrogenase (nadX, ASPDH, K06989): human ASPDH
* iminosuccinate reductase (bhcD, K28178)

[Comment]
* the first step of two-step reaction (see R07164, R07410+R13023)

[Cross-references]
* RHEA: 42443

[References]
* Yang Z et al. Aspartate dehydrogenase, a novel enzyme identified from structural and functional studies of TM1643. J Biol Chem 278:8804-8 (2003) PMID:12496312
